Reaction: Phosphatidylinositol-3,4,5-trisphosphate (Homo sapiens) + H(+) + ADP = Phosphatidylinositol-3,4-bisphosphate (Homo sapiens) + ATP
Mass and charge balanced.
Compounds:
- Phosphatidylinositol-3,4,5-trisphosphate (Homo sapiens) (MNXM1103822; biggM:pail345p_hs), C11H13O22P4*2, charge -7, SMILES [*]C(=O)OC[C@H](COP(=O)([O-])O[C@H]1[C@H](O)[C@@H](OP(=O)([O-])[O-])[C@H](OP(=O)([O-])[O-])[C@@H](OP(=O)([O-])[O-])[C@H]1O)OC([*])=O
- H(+) (MNXM1; mnx:PROTON), H, charge 1, SMILES [H+]
- ADP (MNXM40333; chebi:456216), C10H12N5O10P2, charge -3, SMILES NC1=NC=NC2=C1N=CN2[C@@H]1O[C@H](COP(=O)([O-])OP(=O)([O-])[O-])[C@@H](O)[C@H]1O
- Phosphatidylinositol-3,4-bisphosphate (Homo sapiens) (MNXM1104261; biggM:pail34p_hs), C11H14O19P3*2, charge -5, SMILES [*]C(=O)OC[C@H](COP(=O)([O-])O[C@H]1[C@H](O)[C@@H](O)[C@H](OP(=O)([O-])[O-])[C@@H](OP(=O)([O-])[O-])[C@H]1O)OC([*])=O
- ATP (MNXM3; chebi:30616), C10H12N5O13P3, charge -4, SMILES NC1=NC=NC2=C1N=CN2[C@@H]1O[C@H](COP(=O)([O-])OP(=O)([O-])OP(=O)([O-])[O-])[C@@H](O)[C@H]1O

The same reaction in each source database:
- BiGG: ADP C10H12N5O10P2 + H+ + Phosphatidylinositol-3,4,5-trisphosphate (Homo sapiens) = ATP C10H12N5O13P3 + Phosphatidylinositol-3,4-bisphosphate (Homo sapiens)

Names: Phosphatidylinositol 3,4-bisphosphate 5-kinase; Phosphatidylinositol 3,4-bisphosphate 5-kinase, nuclear

Source identifiers: BiGG PI34P5K, BiGG PI34P5Kn
MetaNetX MNXR102684
